Vascular_sclerenchyma, seedling
Zea mays, GreenCells

Tissue: seedling

Published markers (3):
- Zm00001d047276:  -; https://doi.org/10.1016/j.cell.2021.04.014
- Zm00001d030656:  -; https://doi.org/10.1016/j.cell.2021.04.014
- Zm00001d041590:  -; https://doi.org/10.1016/j.cell.2021.04.014
